# ribonuclease R
KEGG ortholog K12573
Symbol: rnr, vacB
EC: 3.1.13.1

Pathways:
RNA degradation (map03018)

Functional classification:
KEGG Orthology (KO) > Brite Hierarchies > Protein families: genetic information processing > Messenger RNA biogenesis
KEGG Orthology (KO) > Brite Hierarchies > Protein families: genetic information processing > Transfer RNA biogenesis
Enzymes > 3. Hydrolases > 3.1  Acting on ester bonds > 3.1.13  Exoribonucleases producing 5'-phosphomonoesters > 3.1.13.1  exoribonuclease II
Messenger RNA biogenesis > Prokaryotic type > Bacterial mRNA degradation factors > RNA degradosome components > Ribonucreases
Transfer RNA biogenesis > Prokaryotic type > tRNA degradation factors

Genes in model organisms:
Escherichia coli K-12 MG1655: rnr
Bacillus subtilis subsp. subtilis 168: rnr
Pseudomonas aeruginosa PAO1: rnr
Synechocystis sp. PCC 6803: zam

Cross-references:
COG: COG0557
GO: 0008997

References:
Cheng ZF et al. The vacB gene required for virulence in Shigella flexneri and Escherichia coli encodes the exoribonuclease RNase R. J Biol Chem 273:14077-80 (1998) PMID:9603904
Awano N et al. Escherichia coli RNase R has dual activities, helicase and RNase. J Bacteriol 192:1344-52 (2010) doi:10.1128/JB.01368-09
